Relations of Homo sapiens PCDHA4 in Comparative Toxicogenomics Database, through Pathway Commons

PCDHA4 is affected by CH-223191 [PMID 28655636]; N(alpha)-methyl-L-tryptophan [PMID 31054353]; aflatoxin B1 [PMID 27153756]; lead(0) [PMID 28903495]; sunitinib [PMID 31533062].